Organism: Homo sapiens
EC: 2.3.1.108
Specific function: Specifically acetylates 'Lys-40' in alpha-tubulin on the lumenal side of microtubules. May affect microtubule stability and regulate microtubule dynamics. May be involved in neuron development.
Domains: Mec-17 (PF05301)

Reactions:
Acetyl-CoA+[alpha-tubulin]-L-lysine = Coenzyme A+[alpha-tubulin]-N(6)-acetyl-L-lysine (experimental data)

Associated metabolites:
Acetyl-CoA; Coenzyme A

Gene Ontology:
Molecular function: tubulin N-acetyltransferase activity

Protein: Alpha-tubulin N-acetyltransferase (gene ATAT1, UniProt Q5SQI0, HMDBP11627, locus 6p21.33); also called Alpha-TAT, TAT, Acetyltransferase mec-17 homolog